L-valine biosynthesis in Thermus thermophilus (strain ATCC 27634 / DSM 579 / HB8)

Class: Amino-acid biosynthesis

Sub-pathway: L-valine from pyruvate
Step 2 of 4: Ketol-acid reductoisomerase (NADP(+)), gene ilvC (TTHA1211), UniProt Q5SJ03, EC 1.1.1.86
  (2R)-2,3-dihydroxy-3-methylbutanoate + NADP(+) = (2S)-2-acetolactate + NADPH + H(+) [RHEA:22068]
  (2R,3R)-2,3-dihydroxy-3-methylpentanoate + NADP(+) = (S)-2-ethyl-2-hydroxy-3-oxobutanoate + NADPH + H(+) [RHEA:13493]
  Cofactors: Mg(2+)
  Function: Involved in the biosynthesis of branched-chain amino acids (BCAA). Catalyzes an alkyl-migration followed by a ketol-acid reduction of (S)-2-acetolactate (S2AL) to yield (R)-2,3-dihydroxy-isovalerate. In the isomerase reaction, S2AL is rearranged via a Mg-dependent methyl migration to produce 3-hydroxy-3-methyl-2-ketobutyrate (HMKB). In the reductase reaction, this 2-ketoacid undergoes a metal-dependent reduction by NADPH to yield (R)-2,3-dihydroxy-isovalerate.
  Evidence for the pathway: by sequence model
Step 3 of 4: Dihydroxy-acid dehydratase, gene ilvD (TTHA1234), UniProt Q5SIY0, EC 4.2.1.9
  (2R)-2,3-dihydroxy-3-methylbutanoate => 3-methyl-2-oxobutanoate + H2O [RHEA:24809]
  (2R,3R)-2,3-dihydroxy-3-methylpentanoate => (S)-3-methyl-2-oxopentanoate + H2O [RHEA:27694]
  Cofactors: [2Fe-2S] cluster, Mg(2+)
  Evidence for the pathway: by sequence model
